Reaction: 2 oxidized [azurin] (MNXM1090233) + an aralkylamine (MNXM1363611) + H2O (WATER) = 2 reduced [azurin] (MNXM1090234) + an aromatic aldehyde (MNXM5058) + NH4(+) (MNXM729302)
Not balanced or not checked.
Compounds:
- oxidized [azurin] (MNXM1090233; rheaG:11034)
- an aralkylamine (MNXM1363611; chebi:88332), CH5N*, charge 1, SMILES [*]C[NH3+]
- H2O (WATER; mnx:WATER), H2O, charge 0, SMILES [H]O[H]
- reduced [azurin] (MNXM1090234; rheaG:11035)
- an aromatic aldehyde (MNXM5058; chebi:33855), CHO*, charge 0, SMILES [*]C=O
- NH4(+) (MNXM729302; chebi:28938), H4N, charge 1, SMILES [H][N+]([H])([H])[H]

The same reaction in each source database:
- Rhea: an aralkylamine + 2 oxidized [azurin] + H2O = an aromatic aldehyde + 2 reduced [azurin] + NH4(+) + 2 H(+)

Names: aralkylamine dehydrogenase (azurin)
EC numbers: 1.4.9.2 (aralkylamine dehydrogenase (azurin))
Source identifiers: Rhea 47796
MetaNetX MNXR169097
